Text mining of the figure suggests these Homo sapiens genes: EIF2A, TRAF2, ATF3, ATF4, TNF

Caption: Integration of unfolded protein response (UPR) and NF-κB signaling. (A) In the absence of signals, most cells have no or very low basal activity of the UPR and of the canonical NF-κB pathway. The protein kinases IRE1α and PERK are kept inactive by binding to the chaperone BIP/GRP78 within the endoplasmic reticulum (ER) lumen. Most of the IκBα inhibitor is bound to NF-κB subunits retaining them in the cytoplasm. (B) Different classes of chemical stressors (tunicamcyin, thapsigargin or dithiotreitol (DTT)) increase the unfolded protein load in the ER causing massive auto-phosphorylation and activation of both IRE1α and PERK. IRE1α binds to the adapter protein TRAF2 and (indirectly) to the protein kinase IKKβ. PERK phosphorylates the eukaryotic translation initiation factor eIF2α causing translational shut-off for multiple proteins including the free unbound IκBα. Destruction of free IκBα also requires phosphorylation by IRE1α-associated IKKβ. (C) During infection, inflammation or cancer, strong activation of NF-κB by cytokines or toll-like receptor (TLR) agonists occurs in parallel to ER stress. In this case, the formation of specific signaling complexes at PERK and IRE1α sensors by still putative “UPRosomes” is suggested to restrict maximal ER stress, thereby contributing to context-specific gene activation or repression.
Paper: The Crosstalk of Endoplasmic Reticulum (ER) Stress Pathways with NF-κB: Complex Mechanisms Relevant for Cancer, Inflammation and Infection. M. Lienhard Schmitz, et al. Biomedicines. 2018 Jun;6(2):58. PMC6027367, Figure 1
Pathway figure: Unfolded protein response and NFKB signaling
